Expression of diptericin by Relish ( Drosophila IMD pathway )

Organism: Drosophila melanogaster
Source: INOH (Pathway Commons 12) IEV_0003472

PMID: 14603309, 12495727, 11812988, 15653304

Steps, following the curated links (steps without a link are placed after those that make their inputs):

Reaction 1: Binding
Inputs: Rel68 dimer(Relish) [nucleus] + diptericin [chromatin]
Outputs: Rel:diptericin [nucleus]
Where:
  Rel68 dimer(Relish) = complex of Rel68, Rel68
  diptericin = complex of NF-kappaB binding sequence (IGS_0000010) (DNA), coding region (IGS_0000077) (DNA)
  Rel:diptericin = complex of Rel68 dimer(Relish), diptericin
PMID: 14603309, 12495727
Leads to: step 2

Reaction 2: Transcription
Template: coding region (IGS_0000077) (DNA) [chromatin]
Product: mRNA (IGS_0000040) [nucleus]
PMID: 14603309, 12495727

Reaction 3: Translation
Template: mRNA (IGS_0000040)
Product: Diptericin (DptA)
Takes place in: cytosol
PMID: 14603309, 12495727

Members (2): DptA, Rel
Homo sapiens genes: IGS_0000010, IGS_0000040, IGS_0000077